Ortholog: peptidyl-prolyl cis-trans isomerase C
KEGG ortholog K03769
Symbol: ppiC
EC: 5.2.1.8

Functional classification:
- KEGG Orthology (KO) > Brite Hierarchies > Protein families: genetic information processing > Chaperones and folding catalysts
- Enzymes > 5. Isomerases > 5.2  cis-trans-Isomerases > 5.2.1  cis-trans Isomerases (only sub-subclass identified to date) > 5.2.1.8  peptidylprolyl isomerase
- Chaperones and folding catalysts > Protein folding catalysts > Peptidyl prolyl isomerase > Parvulin

Genes in model organisms:
- Escherichia coli K-12 MG1655: ppiC
- Pseudomonas aeruginosa PAO1: ppiC1, PA3871, ppiC2

Cross-references:
- COG: COG0760
- GO: 0003755

References:
- Rahfeld JU et al. A novel peptidyl-prolyl cis/trans isomerase from Escherichia coli. FEBS Lett 343:65-9 (1994) PMID:8163020
